One subsystem of RECON1, a genome-scale metabolic model of Homo sapiens: 59 reactions and 21 genes.

reaction | equation | compartment | EC | gene rule | PMID
Beta-N-acetylglucosaminylglycopeptide beta-1,4-galactosyltransferase, Golgi | Core4 g + 2 UDPgalactose → 2 H+ + Keratan sulfate II biosynthesis, precursor 1 + 2 UDP | golgi apparatus | - | B4GALT1 or B4GALT2 or B4GALT5 or B4GALT3 or B4GALT2 | -
Beta-galactoside alpha-2,3-sialyltransferase | CMP-N-acetylneuraminate + Keratan sulfate II biosynthesis, precursor 1 → CMP + H+ + Keratan sulfate II boisynthesis, precursor 2 | golgi apparatus | - | ST3GAL1 or ST3GAL1 or ST3GAL2 or ST3GAL4 | -
N-acetyllactosaminide beta-1,3-N-acetylglucosaminyltransferase, Golgi apparatus | Keratan sulfate II boisynthesis, precursor 2 + UDP-N-acetyl-D-glucosamine → H+ + Keratan sulfate II biosynthesis, precursor 3 + UDP | golgi apparatus | - | B3GNT7 or B3GNT8 or B3GNT8 or B3GNT2 or B3GNT2 or B4GAT1 or QTGAL or B3GNT3 or B3GNT4 | -
Beta-N-acetylglucosaminylglycopeptide beta-1,4-galactosyltransferase, Golgi | Keratan sulfate II biosynthesis, precursor 3 + UDPgalactose → H+ + Keratan sulfate II biosynthesis, precursor 4 + UDP | golgi apparatus | - | B4GALT2 or B4GALT3 or B4GALT5 or B4GALT2 or B4GALT1 | -
N-acetyllactosaminide beta-1,3-N-acetylglucosaminyltransferase, Golgi apparatus | Keratan sulfate II biosynthesis, precursor 4 + UDP-N-acetyl-D-glucosamine → H+ + Keratan sulfate II biosynthesis, precursor 5 + UDP | golgi apparatus | - | B3GNT8 or B3GNT2 or B3GNT2 or B3GNT3 or B3GNT7 or B3GNT8 or QTGAL or B4GAT1 or B3GNT4 | -
Galactose/N-acetylglucosamine 6-O-sulfotransferase, Golgi apparatus | Keratan sulfate II biosynthesis, precursor 5 + 3'-Phosphoadenylyl sulfate → H+ + Keratan sulfate II biosynthesis, precursor 6 + Adenosine 3',5'-bisphosphate | golgi apparatus | - | CHST5 or CHST6 or CHST5 or CHST2 or CHST4 | -
Beta-N-acetylglucosaminylglycopeptide beta-1,4-galactosyltransferase, Golgi | Keratan sulfate II biosynthesis, precursor 6 + UDPgalactose → H+ + Keratan sulfate II biosynthesis, precursor 7 + UDP | golgi apparatus | - | B4GALT1 or B4GALT2 or B4GALT2 or B4GALT3 or B4GALT5 | -
N-acetyllactosaminide beta-1,3-N-acetylglucosaminyltransferase, Golgi apparatus | Keratan sulfate II biosynthesis, precursor 7 + UDP-N-acetyl-D-glucosamine → H+ + Keratan sulfate II biosynthesis, precursor 8 + UDP | golgi apparatus | - | B3GNT4 or B4GAT1 or B3GNT8 or B3GNT7 or QTGAL or B3GNT3 or B3GNT2 or B3GNT2 or B3GNT8 | -
Galactose/N-acetylglucosamine 6-O-sulfotransferase, Golgi apparatus | Keratan sulfate II biosynthesis, precursor 8 + 3'-Phosphoadenylyl sulfate → H+ + Keratan sulfate II biosynthesis, precursor 9 + Adenosine 3',5'-bisphosphate | golgi apparatus | - | CHST5 or CHST6 or CHST5 or CHST4 or CHST2 | -
Beta-N-acetylglucosaminylglycopeptide beta-1,4-galactosyltransferase, Golgi | Keratan sulfate II biosynthesis, precursor 9 + UDPgalactose → H+ + Keratan sulfate II biosynthesis, precursor 10 + UDP | golgi apparatus | - | B4GALT1 or B4GALT2 or B4GALT3 or B4GALT5 or B4GALT2 | -
Galactose/N-acetylglucosamine 6-O-sulfotransferase, Golgi apparatus | Keratan sulfate II biosynthesis, precursor 10 + 3'-Phosphoadenylyl sulfate → H+ + Keratan sulfate II (core 4-linked) + Adenosine 3',5'-bisphosphate | golgi apparatus | - | CHST3 or CHST1 | -
Beta-galactoside alpha-2,3-sialyltransferase (core 2) | CMP-N-acetylneuraminate + Core2 g → CMP + H+ + Keratan sulfate II biosynthesis, precursor 1 | golgi apparatus | - | ST3GAL1 or ST3GAL1 or ST3GAL2 or ST3GAL4 | -
Beta-N-acetylglucosaminylglycopeptide beta-1,4-galactosyltransferase, Golgi | Keratan sulfate II biosynthesis, precursor 1 + UDPgalactose → H+ + Keratan sulfate II biosynthesis, precursor 2 + UDP | golgi apparatus | - | B4GALT5 or B4GALT3 or B4GALT2 or B4GALT1 or B4GALT2 | -
N-acetyllactosaminide beta-1,3-N-acetylglucosaminyltransferase, Golgi apparatus | Keratan sulfate II biosynthesis, precursor 2 + UDP-N-acetyl-D-glucosamine → H+ + Keratan sulfate II biosynthesis, precursor 3 + UDP | golgi apparatus | - | B3GNT8 or B3GNT2 or B3GNT3 or B3GNT8 or B3GNT7 or B3GNT4 or B3GNT2 or QTGAL or B4GAT1 | -
Beta-N-acetylglucosaminylglycopeptide beta-1,4-galactosyltransferase, Golgi | Keratan sulfate II biosynthesis, precursor 3 + UDPgalactose → H+ + Keratan sulfate II biosynthesis, precursor 4 + UDP | golgi apparatus | - | B4GALT2 or B4GALT5 or B4GALT3 or B4GALT2 or B4GALT1 | -
N-acetyllactosaminide beta-1,3-N-acetylglucosaminyltransferase, Golgi apparatus | Keratan sulfate II biosynthesis, precursor 4 + UDP-N-acetyl-D-glucosamine → H+ + Keratan sulfate II biosynthesis, precursor 5 + UDP | golgi apparatus | - | B3GNT4 or B3GNT2 or QTGAL or B4GAT1 or B3GNT8 or B3GNT2 or B3GNT8 or B3GNT7 or B3GNT3 | -
Galactose/N-acetylglucosamine 6-O-sulfotransferase, Golgi apparatus | Keratan sulfate II biosynthesis, precursor 5 + 3'-Phosphoadenylyl sulfate → H+ + Keratan sulfate II biosynthesis, precursor 6 + Adenosine 3',5'-bisphosphate | golgi apparatus | - | CHST5 or CHST5 or CHST6 or CHST4 or CHST2 | -
Beta-N-acetylglucosaminylglycopeptide beta-1,4-galactosyltransferase, Golgi | Keratan sulfate II biosynthesis, precursor 6 + UDPgalactose → H+ + Keratan sulfate II biosynthesis, precursor 7 + UDP | golgi apparatus | - | B4GALT2 or B4GALT1 or B4GALT5 or B4GALT3 or B4GALT2 | -
N-acetyllactosaminide beta-1,3-N-acetylglucosaminyltransferase, Golgi apparatus | Keratan sulfate II biosynthesis, precursor 7 + UDP-N-acetyl-D-glucosamine → H+ + Keratan sulfate II biosynthesis, precursor 8 + UDP | golgi apparatus | - | B3GNT3 or QTGAL or B3GNT2 or B3GNT8 or B4GAT1 or B3GNT7 or B3GNT2 or B3GNT4 or B3GNT8 | -
Galactose/N-acetylglucosamine 6-O-sulfotransferase, Golgi apparatus | Keratan sulfate II biosynthesis, precursor 8 + 3'-Phosphoadenylyl sulfate → H+ + Keratan sulfate II biosynthesis, precursor 9 + Adenosine 3',5'-bisphosphate | golgi apparatus | - | CHST6 or CHST5 or CHST5 or CHST4 or CHST2 | -
Beta-N-acetylglucosaminylglycopeptide beta-1,4-galactosyltransferase, Golgi | Keratan sulfate II biosynthesis, precursor 9 + UDPgalactose → H+ + Keratan sulfate II biosynthesis, precursor 10 + UDP | golgi apparatus | - | B4GALT3 or B4GALT5 or B4GALT2 or B4GALT1 or B4GALT2 | -
Galactose/N-acetylglucosamine 6-O-sulfotransferase, Golgi apparatus | Keratan sulfate II biosynthesis, precursor 10 + 3'-Phosphoadenylyl sulfate → H+ + Keratan sulfate II (core 2-linked) + Adenosine 3',5'-bisphosphate | golgi apparatus | - | CHST3 or CHST1 | -
Beta-galactoside alpha-2,3-sialyltransferase (complex N-glycan) | CMP-N-acetylneuraminate + {[galactosyl-(1,4)-N-Acetyl-glucosaminyl-(1,2)-mannosyl-(1,3)-],[N-acetyl-glucosaminyl-(1,2)-mannosyl-(1,6)-]mannosyl-(1,4)-N-acetyl-glucosaminyl-(1,4)-[fucosyl-(1,6)]-N-acetyl-glucosaminyl}asparagine → CMP + H+ + Keratan sulfate I biosynthesis, precursor 1 | golgi apparatus | - | ST3GAL3 or ST3GAL3 or ST3GAL3 or ST3GAL3 or ST3GAL3 or ST3GAL3 or ST3GAL3 or ST3GAL3 or ST3GAL3 or ST3GAL3 or ST3GAL3 | -
N-acetyllactosaminide beta-1,3-N-acetylglucosaminyltransferase, Golgi apparatus | Keratan sulfate I biosynthesis, precursor 1 + UDP-N-acetyl-D-glucosamine → H+ + Keratan sulfate I biosynthesis, precursor 2 + UDP | golgi apparatus | - | QTGAL or B3GNT8 or B3GNT8 or B3GNT2 or B3GNT2 or B3GNT7 or B3GNT3 or B3GNT4 or B4GAT1 | -
Beta-N-acetylglucosaminylglycopeptide beta-1,4-galactosyltransferase, Golgi | Keratan sulfate I biosynthesis, precursor 2 + UDPgalactose → H+ + Keratan sulfate I biosynthesis, precursor 3 + UDP | golgi apparatus | - | B4GALT1 or B4GALT2 or B4GALT2 or B4GALT3 or B4GALT5 | -
N-acetyllactosaminide beta-1,3-N-acetylglucosaminyltransferase, Golgi apparatus | Keratan sulfate I biosynthesis, precursor 3 + UDP-N-acetyl-D-glucosamine → H+ + Keratan sulfate I biosynthesis, precursor 4 + UDP | golgi apparatus | - | B3GNT3 or B3GNT7 or B4GAT1 or B3GNT4 or B3GNT8 or QTGAL or B3GNT8 or B3GNT2 or B3GNT2 | -
Galactose/N-acetylglucosamine 6-O-sulfotransferase, Golgi apparatus | Keratan sulfate I biosynthesis, precursor 4 + 3'-Phosphoadenylyl sulfate → H+ + Keratan sulfate I biosynthesis, precursor 5 + Adenosine 3',5'-bisphosphate | golgi apparatus | - | CHST5 or CHST5 or CHST6 or CHST4 or CHST2 | -
Beta-N-acetylglucosaminylglycopeptide beta-1,4-galactosyltransferase, Golgi | Keratan sulfate I biosynthesis, precursor 5 + UDPgalactose → H+ + Keratan sulfate I biosynthesis, precursor 6 + UDP | golgi apparatus | - | B4GALT2 or B4GALT1 or B4GALT2 or B4GALT3 or B4GALT5 | -
N-acetyllactosaminide beta-1,3-N-acetylglucosaminyltransferase, Golgi apparatus | Keratan sulfate I biosynthesis, precursor 6 + UDP-N-acetyl-D-glucosamine → H+ + Keratan sulfate I biosynthesis, precursor 7 + UDP | golgi apparatus | - | B3GNT2 or B3GNT2 or B3GNT8 or QTGAL or B3GNT8 or B3GNT4 or B4GAT1 or B3GNT7 or B3GNT3 | -
Galactose/N-acetylglucosamine 6-O-sulfotransferase, Golgi apparatus | Keratan sulfate I biosynthesis, precursor 7 + 3'-Phosphoadenylyl sulfate → H+ + Keratan sulfate I biosynthesis, precursor 8 + Adenosine 3',5'-bisphosphate | golgi apparatus | - | CHST4 or CHST2 or CHST5 or CHST6 or CHST5 | -
Beta-N-acetylglucosaminylglycopeptide beta-1,4-galactosyltransferase, Golgi | Keratan sulfate I biosynthesis, precursor 8 + UDPgalactose → H+ + Keratan sulfate I biosynthesis, precursor 9 + UDP | golgi apparatus | - | B4GALT2 or B4GALT1 or B4GALT2 or B4GALT3 or B4GALT5 | -
N-acetyllactosaminide beta-1,3-N-acetylglucosaminyltransferase, Golgi apparatus | Keratan sulfate I biosynthesis, precursor 9 + UDP-N-acetyl-D-glucosamine → H+ + Keratan sulfate I biosynthesis, precursor 10 + UDP | golgi apparatus | - | B3GNT3 or B3GNT7 or B4GAT1 or B3GNT4 or B3GNT8 or B3GNT8 or QTGAL or B3GNT2 or B3GNT2 | -
Galactose/N-acetylglucosamine 6-O-sulfotransferase, Golgi apparatus | Keratan sulfate I biosynthesis, precursor 10 + 3'-Phosphoadenylyl sulfate → H+ + Keratan sulfate I biosynthesis, precursor 11 + Adenosine 3',5'-bisphosphate | golgi apparatus | - | CHST5 or CHST6 or CHST5 or CHST2 or CHST4 | -
Beta-N-acetylglucosaminylglycopeptide beta-1,4-galactosyltransferase, Golgi | Keratan sulfate I biosynthesis, precursor 11 + UDPgalactose → H+ + Keratan sulfate I biosynthesis, precursor 12 + UDP | golgi apparatus | - | B4GALT2 or B4GALT1 or B4GALT5 or B4GALT3 or B4GALT2 | -
N-acetyllactosaminide beta-1,3-N-acetylglucosaminyltransferase, Golgi apparatus | Keratan sulfate I biosynthesis, precursor 12 + UDP-N-acetyl-D-glucosamine → H+ + Keratan sulfate I biosynthesis, precursor 13 + UDP | golgi apparatus | - | B3GNT3 or B3GNT7 or B4GAT1 or B3GNT4 or B3GNT8 or QTGAL or B3GNT8 or B3GNT2 or B3GNT2 | -
Galactose/N-acetylglucosamine 6-O-sulfotransferase, Golgi apparatus | Keratan sulfate I biosynthesis, precursor 13 + 3'-Phosphoadenylyl sulfate → H+ + Keratan sulfate I biosynthesis, precursor 14 + Adenosine 3',5'-bisphosphate | golgi apparatus | - | CHST5 or CHST6 or CHST5 or CHST2 or CHST4 | -
Beta-N-acetylglucosaminylglycopeptide beta-1,4-galactosyltransferase, Golgi | Keratan sulfate I biosynthesis, precursor 14 + UDPgalactose → H+ + Keratan sulfate I biosynthesis, precursor 15 + UDP | golgi apparatus | - | B4GALT2 or B4GALT1 or B4GALT3 or B4GALT2 or B4GALT5 | -
N-acetyllactosaminide beta-1,3-N-acetylglucosaminyltransferase, Golgi apparatus | Keratan sulfate I biosynthesis, precursor 15 + UDP-N-acetyl-D-glucosamine → H+ + Keratan sulfate I biosynthesis, precursor 16 + UDP | golgi apparatus | - | B3GNT8 or B3GNT2 or B3GNT2 or B4GAT1 or B3GNT4 or B3GNT8 or B3GNT3 or B3GNT7 or QTGAL | -
Galactose/N-acetylglucosamine 6-O-sulfotransferase, Golgi apparatus | Keratan sulfate I biosynthesis, precursor 16 + 3'-Phosphoadenylyl sulfate → H+ + Keratan sulfate I biosynthesis, precursor 17 + Adenosine 3',5'-bisphosphate | golgi apparatus | - | CHST5 or CHST5 or CHST6 or CHST4 or CHST2 | -
Beta-N-acetylglucosaminylglycopeptide beta-1,4-galactosyltransferase, Golgi | Keratan sulfate I biosynthesis, precursor 17 + UDPgalactose → H+ + Keratan sulfate I biosynthesis, precursor 18 + UDP | golgi apparatus | - | B4GALT1 or B4GALT2 or B4GALT2 or B4GALT3 or B4GALT5 | -
N-acetyllactosaminide beta-1,3-N-acetylglucosaminyltransferase, Golgi apparatus | Keratan sulfate I biosynthesis, precursor 18 + UDP-N-acetyl-D-glucosamine → H+ + Keratan sulfate I biosynthesis, precursor 19 + UDP | golgi apparatus | - | B3GNT3 or B3GNT2 or B3GNT8 or B3GNT7 or B3GNT8 or B3GNT2 or B3GNT4 or B4GAT1 or QTGAL | -
Galactose/N-acetylglucosamine 6-O-sulfotransferase, Golgi apparatus | Keratan sulfate I biosynthesis, precursor 19 + 3'-Phosphoadenylyl sulfate → H+ + Keratan sulfate I biosynthesis, precursor 20 + Adenosine 3',5'-bisphosphate | golgi apparatus | - | CHST2 or CHST4 or CHST5 or CHST6 or CHST5 | -
Beta-N-acetylglucosaminylglycopeptide beta-1,4-galactosyltransferase, Golgi | Keratan sulfate I biosynthesis, precursor 20 + UDPgalactose → H+ + Keratan sulfate I biosynthesis, precursor 21 + UDP | golgi apparatus | - | B4GALT1 or B4GALT2 or B4GALT5 or B4GALT3 or B4GALT2 | -
N-acetyllactosaminide beta-1,3-N-acetylglucosaminyltransferase, Golgi apparatus | Keratan sulfate I biosynthesis, precursor 21 + UDP-N-acetyl-D-glucosamine → H+ + Keratan sulfate I biosynthesis, precursor 22 + UDP | golgi apparatus | - | QTGAL or B4GAT1 or B3GNT4 or B3GNT2 or B3GNT8 or B3GNT7 or B3GNT3 or B3GNT8 or B3GNT2 | -
Galactose/N-acetylglucosamine 6-O-sulfotransferase, Golgi apparatus | Keratan sulfate I biosynthesis, precursor 22 + 3'-Phosphoadenylyl sulfate → H+ + Keratan sulfate I biosynthesis, precursor 23 + Adenosine 3',5'-bisphosphate | golgi apparatus | - | CHST6 or CHST5 or CHST5 or CHST4 or CHST2 | -
Beta-N-acetylglucosaminylglycopeptide beta-1,4-galactosyltransferase, Golgi | Keratan sulfate I biosynthesis, precursor 23 + UDPgalactose → H+ + Keratan sulfate I biosynthesis, precursor 24 + UDP | golgi apparatus | - | B4GALT1 or B4GALT2 or B4GALT2 or B4GALT3 or B4GALT5 | -
N-acetyllactosaminide beta-1,3-N-acetylglucosaminyltransferase, Golgi apparatus | Keratan sulfate I biosynthesis, precursor 24 + UDP-N-acetyl-D-glucosamine → H+ + Keratan sulfate I biosynthesis, precursor 25 + UDP | golgi apparatus | - | B3GNT8 or B3GNT2 or B3GNT8 or B3GNT7 or B3GNT3 or B3GNT4 or B3GNT2 or QTGAL or B4GAT1 | -
Galactose/N-acetylglucosamine 6-O-sulfotransferase, Golgi apparatus | Keratan sulfate I biosynthesis, precursor 25 + 3'-Phosphoadenylyl sulfate → H+ + Keratan sulfate I biosynthesis, precursor 26 + Adenosine 3',5'-bisphosphate | golgi apparatus | - | CHST5 or CHST5 or CHST6 or CHST2 or CHST4 | -
Beta-N-acetylglucosaminylglycopeptide beta-1,4-galactosyltransferase, Golgi | Keratan sulfate I biosynthesis, precursor 26 + UDPgalactose → H+ + Keratan sulfate I biosynthesis, precursor 27 + UDP | golgi apparatus | - | B4GALT2 or B4GALT5 or B4GALT3 or B4GALT2 or B4GALT1 | -
N-acetyllactosaminide beta-1,3-N-acetylglucosaminyltransferase, Golgi apparatus | Keratan sulfate I biosynthesis, precursor 27 + UDP-N-acetyl-D-glucosamine → H+ + Keratan sulfate I biosynthesis, precursor 28 + UDP | golgi apparatus | - | B3GNT3 or B3GNT7 or B3GNT8 or B3GNT2 or B3GNT8 or B4GAT1 or QTGAL or B3GNT2 or B3GNT4 | -
Galactose/N-acetylglucosamine 6-O-sulfotransferase, Golgi apparatus | Keratan sulfate I biosynthesis, precursor 28 + 3'-Phosphoadenylyl sulfate → H+ + Keratan sulfate I biosynthesis, precursor 29 + Adenosine 3',5'-bisphosphate | golgi apparatus | - | CHST6 or CHST2 or CHST5 or CHST5 or CHST4 | -
Beta-N-acetylglucosaminylglycopeptide beta-1,4-galactosyltransferase, Golgi | Keratan sulfate I biosynthesis, precursor 29 + UDPgalactose → H+ + Keratan sulfate I biosynthesis, precursor 30 + UDP | golgi apparatus | - | B4GALT1 or B4GALT2 or B4GALT5 or B4GALT3 or B4GALT2 | -
N-acetyllactosaminide beta-1,3-N-acetylglucosaminyltransferase, Golgi apparatus | Keratan sulfate I biosynthesis, precursor 30 + UDP-N-acetyl-D-glucosamine → H+ + Keratan sulfate I biosynthesis, precursor 31 + UDP | golgi apparatus | - | B3GNT2 or B3GNT8 or B3GNT3 or B3GNT7 or B3GNT8 or B3GNT2 or B3GNT4 or B4GAT1 or QTGAL | -
Galactose/N-acetylglucosamine 6-O-sulfotransferase, Golgi apparatus | Keratan sulfate I biosynthesis, precursor 31 + 3'-Phosphoadenylyl sulfate → H+ + Keratan sulfate I biosynthesis, precursor 32 + Adenosine 3',5'-bisphosphate | golgi apparatus | - | CHST2 or CHST6 or CHST5 or CHST5 or CHST4 | -
Beta-N-acetylglucosaminylglycopeptide beta-1,4-galactosyltransferase, Golgi | Keratan sulfate I biosynthesis, precursor 32 + UDPgalactose → H+ + Keratan sulfate I biosynthesis, precursor 33 + UDP | golgi apparatus | - | B4GALT2 or B4GALT2 or B4GALT3 or B4GALT5 or B4GALT1 | -
N-acetyllactosaminide beta-1,3-N-acetylglucosaminyltransferase, Golgi apparatus | Keratan sulfate I biosynthesis, precursor 33 + UDP-N-acetyl-D-glucosamine → H+ + Keratan sulfate I biosynthesis, precursor 34 + UDP | golgi apparatus | - | B3GNT4 or B3GNT2 or QTGAL or B4GAT1 or B3GNT8 or B3GNT2 or B3GNT3 or B3GNT8 or B3GNT7 | -
Galactose/N-acetylglucosamine 6-O-sulfotransferase, Golgi apparatus | Keratan sulfate I biosynthesis, precursor 34 + 3'-Phosphoadenylyl sulfate → H+ + Keratan sulfate I biosynthesis, precursor 35 + Adenosine 3',5'-bisphosphate | golgi apparatus | - | CHST5 or CHST5 or CHST6 or CHST2 or CHST4 | -
Beta-N-acetylglucosaminylglycopeptide beta-1,4-galactosyltransferase, Golgi | Keratan sulfate I biosynthesis, precursor 35 + UDPgalactose → H+ + Keratan sulfate I biosynthesis, precursor 36 + UDP | golgi apparatus | - | B4GALT2 or B4GALT1 or B4GALT3 or B4GALT5 or B4GALT2 | -
Galactose/N-acetylglucosamine 6-O-sulfotransferase, Golgi apparatus | Keratan sulfate I biosynthesis, precursor 36 + 3'-Phosphoadenylyl sulfate → H+ + Keratan sulfate I + Adenosine 3',5'-bisphosphate | golgi apparatus | - | CHST3 or CHST1 | -

Genes: B3GNT3, B3GNT2, B3GNT8, B3GNT7, B3GNT4, B4GAT1, QTGAL, B4GALT2, B4GALT3, B4GALT5, B4GALT1, ST3GAL1, ST3GAL2, ST3GAL4, ST3GAL3, CHST6, CHST5, CHST4, CHST2, CHST3, CHST1

Subsystem: Keratan sulfate biosynthesis